Organism: Homo sapiens

Regulation collected from pathway and interaction resources:
Binding partners, no direction known: CD2AP [HINT, LMPID; PMID 26496610, 33961781, 12690097, 16707503]; RBBP6 [HINT, Lit-BM-17; PMID 26496610, 18624398]; SH3KBP1 [HINT, LMPID; PMID 26496610, 33961781, 12690097, 16707503]

Intercellular roles and location: ecm, intracellular

Target: CAPZA2
Identifier: P47755
Protein name: F-actin-capping protein subunit alpha-2